Organism: Homo sapiens

Steps:

Step 1: Defective ALG12 does not add mannose to the N-glycan precursor
Failed reaction: it does not take place, and no products form. Normal inputs: (GlcNAc)2 (Man)7 (PP-Dol)1 + DOLP-Man
Takes place in: lumenal side of endoplasmic reticulum membrane
Defective catalyst: ALG12 mutants [endoplasmic reticulum membrane], lacking its normal mannosyltransferase activity (EC 2.4.1)
Dol-P-Man:Man(7)GlcNAc(2)-PP-Dol alpha-1,6-mannosyltransferase (ALG12) (Chantret et al. 2002) normally tranfers the 8th mannose moiety to the lipid-linked oligosaccharide (LLO aka N-glycan precursor) which is required for subsequent N-glycosylation of proteins. Defects in ALG12 are associated with congenital disorder of glycosylation 1g (ALG12-CDG, CDG1g; MIM:607143), a multisystem disorder caused by a defect in glycoprotein biosynthesis and characterised by under-glycosylated serum glycoproteins (Chantret et al. 2002, Grubenmann et al. 2002). CDG type 1 diseases result in a wide variety of clinical features, such as defects in the nervous system development, psychomotor retardation, dysmorphic features, hypotonia, coagulation disorders, and immunodeficiency. Point mutations that can cause ALG12-CDG are F142V, T67M, R146Q, G101R, L158P and Y414* (Chantret et al. 2002, Grubenmann et al. 2002).
Where:
  (GlcNAc)2 (Man)7 (PP-Dol)1 = alpha-Man-(1->2)-alpha-Man-(1->2)-alpha-Man-(1->3)-[alpha-Man-(1->2)-alpha-Man-(1->3)-alpha-Man-(1->6)]-beta-Man-(1->4)-beta-GlcNAc-(1->4)-alpha-GlcNAc(PP-Dol)
  DOLP-Man = dolichyl beta-D-mannosyl phosphate(1-)
  ALG12 mutants = any of ALG12 F142V, ALG12 G101R, ALG12 L158P, ALG12 R146Q, ALG12 T67M, ALG12 Y414*
PMID: 12217961, 11983712

Members (1): ALG12

Pathway: Defective ALG12 causes CDG-1g
Reactome R-HSA-4720489

Parent pathway: Diseases associated with N-glycosylation of proteins

Dol-P-Man:Man(7)GlcNAc(2)-PP-Dol alpha-1,6-mannosyltransferase (ALG12) (Chantret et al. 2002) normally tranfers the 8th mannose moiety to the lipid-linked oligosaccharide (LLO aka N-glycan precursor) which is required for subsequent N-glycosylation of proteins. Defects in ALG12 are associated with congenital disorder of glycosylation 1g (ALG12-CDG, CDG1g; MIM:607143), a multisystem disorder caused by a defect in glycoprotein biosynthesis and characterised by under-glycosylated serum glycoproteins (Chantret et al. 2002, Grubenmann et al. 2002). CDG type 1 diseases result in a wide variety of clinical features, such as defects in the nervous system development, psychomotor retardation, dysmorphic features, hypotonia, coagulation disorders, and immunodeficiency.
PMID: 12217961, 11983712